# Caur_1779 regulon

Organism: Chloroflexus aggregans DSM 9485
Source: RegPrecise 3
Regulator type: Transcription factor
Size: 4 genes in 2 operons
Method: comparative genomics reconstruction; positions are relative to the first gene's start codon

Regulated operons:
Operon Caur_1779
  Site: TGTTCGTTTTAAAAGAACA at -104 (score 6.1)
  Caur_1779 (Cagg_2888): Putative transcriptional regulator of NADH dehydrogenase, LysR family
Operon nuoL-Cagg_2890-PF10070
  Site: TGTTCTTTTAAAACGAACA at -120 (score 6.1)
  nuoL (Cagg_2889): NADH-quinone oxidoreductase
  Cagg_2890: hypothetical protein
  PF10070 (Cagg_2891): Hypothetical transmembrane protein coupled to NADH-ubiquinone oxidoreductase

Biological process: Energy metabolism
Regulator family: LysR
Regulator locus tag: Cagg_2888
Regulog: Caur_1779 - Chloroflexia
